SynGO synapse annotation of Vps35
GO-CAM causal activity model. Organism: Mus musculus.
Rationale: From Results section: "Approximately 22% of VPS35 immunoreactivity showed also VAMP2/synaptobrevin reactivity (Manders' coefficient M1: 0.22 ± 0.01), while approximately 35% of synapses contained VPS35 signal (Manders' coefficient M2: 0.35 ± 0.02) (Fig. 1a,b). " (...) "VPS35 immunoreactivity was more frequently found in the presynaptic side (82.4%) than in the postsynaptic side (17.6%; SEM = 1.8, Fig. 1d), and it was not observed in negative controls (blocking peptide, Supplementary Fig. S2). The presynaptic location of VPS35 was verified by immuno-gold electron microscopy using two different antibodies against VPS35 detected by Protein A-gold 10 nm. VPS35 immunosignal of both antibodies was detected inside presynaptic terminals (Fig. 1e-f, Supplementary Fig. S1), but not in the negative controls (absence of primary antibody, Supplementary Fig. S2).". Experimental description: From Results section: "We first characterized the distribution of retromer in mouse hippocampal synapses. We performed immunocytochemistry against VPS35 together with a synaptic marker (VAMP2/synaptobrevin) in cultured wild-type neurons after 14 days in vitro (DIV14)." (...) "We immunostained free floating sections of wild-type mouse brain to test in which synaptic compartments VPS35 can be found using electron microscopy."

Annotated activities:
1. activity of Vps35 [cell-based assay, confocal microscopy, electron microscopy, immunodetection assay: PMID 29445238]
   occurs in: presynapse (part of hippocampal formation) [PMID 29445238]

Gene products: Vps35